Type: protein
Organism: Homo sapiens

Curated causal relations that act on it:
CDK2 (Cyclin-dependent kinase 2) up-regulates the quantity of [this protein] by phosphorylation at Thr152 (RRTSEEDtPKKKKHK).
  Evidence (PMID 25860957; Homo sapiens): We report that [this protein] is phosphorylated in a cell cycle dependent manner by CDK2 at T152 (Figs 1 and 3).

Regulated entity: ING5
Identifier: Q8WYH8
Protein name: Inhibitor of growth protein 5